Enzyme: 3D-(3,5/4)-trihydroxycyclohexane-1,2-dione acylhydrolase (ring-opening)
EC 3.7.1.22
Class: Hydrolases > Acting on carbon-carbon bonds > In ketonic substances
Systematic name: 3D-3,5/4-trihydroxycyclohexa-1,2-dione hydrolase (ring-opening)
Also called: IolD; THcHDO hydrolase; 3D-3,5/4-trihydroxycyclohexa-1,2-dione hydrolase (decyclizing); 3D-(3,5/4)-trihydroxycyclohexane-1,2-dione acylhydrolase (decyclizing)

Reaction
3D-3,5/4-trihydroxycyclohexa-1,2-dione + H2O = 5-deoxy-D-glucuronate

Reactions in KEGG
3D-3,5/4-Trihydroxycyclohexane-1,2-dione + H2O <=> 5-Deoxy-D-glucuronate (R08603)

Substrates
3D-3,5/4-trihydroxycyclohexane-1,2-dione; H2O

Products
5-deoxy-D-glucuronate

Pathways
Inositol phosphate metabolism (map00562)
Metabolic pathways (map01100)
Microbial metabolism in diverse environments (map01120)

Comment
The enzyme, found in the bacterium Bacillus subtilis, is part of the myo-inositol degradation pathway leading to acetyl-CoA.

Orthologs
3D-(3,5/4)-trihydroxycyclohexane-1,2-dione acylhydrolase (decyclizing) (iolD, K03336)

History
EC 3.7.1.22 created 2014, modified 2014

References
Yoshida K et al. myo-Inositol catabolism in Bacillus subtilis. J Biol Chem 283:10415-24 (2008) PMID:18310071
